Organism: Pseudomonas aeruginosa PAO1
Location: Cytoplasmic
Specific function: diguanylate cyclase activity

Protein: hypothetical protein (PA5487)